neoxanthin biosynthesis

Organisms with evidence: Solanum tuberosum, Solanum lycopersicum
Source: PlantCyc 17.0

Reaction steps:
1. violaxanthin <=> trans-neoxanthin (EC 5.3.99.9; RXN1F-155)
   enzyme: neoxanthin synthase non-catalytic putative component [Arabidopsis thaliana], encoded by ABA4 (AT1G67080); located in chloroplast membrane; evidence: PMID 17470058. Note: The ABA4 protein appears to play a role in trans-neoxanthin production based on analyses of aba4 mutants. However, attempts to demonstrate enzymatic activity for ABA4 in vitro were unsuccessful, and ABA4 does not possess any known enzymatically active domains. It is therefore possible that ABA4 does not directly catalyze the formation of trans-neoxanthin, or perhaps additional accessory proteins must interact with ABA4 to allow it to function in vitro. ABA4 does have four predicted transmembrane helices that indicate some potential structural similarity between ABA4 and the rhodopsin apoprotein which binds to the structurally-related compound 11-cis-Retinal, and aba4 mutants have elevated levels of "trans-violaxanthin and cis-violaxanthin, as well as reduced levels of "trans-neoxanthin and cis-neoxanthin. Conversely, overexpression of ABA4 increases the levels of trans-neoxanthin and cis-neoxanthin. Nevertheless, no evidence of catalytic activity for ABA4 has been detected thus far. ABA4 transcripts are expressed throughout Arabidopsis plants and do not change appreciably in response to drought stress, but mutant analyses indicate that ABA4 may play a role in protecting plants from water deficits. Proteins similar to ABA4 have been identified by sequence homology in other plants and they all seem to possess chloroplast signal peptides. Putative orthologs in cyanobacteria that lack a signal peptide have also been found. Further work will be required to determine if any of these proteins have neoxanthin synthase activity alone or in a novel enzymatic complex.
   enzyme: neoxanthin synthase [Solanum lycopersicum], encoded by NSY; evidence: PMID 11029576. Note: The lycopene ε-cyclase found in Solanum lycopersicum was recombinantly expressed into Escherichia coli and shown to convert violaxanthin into two isomeric carotenoids: trans-neoxanthin and 9'-cis-neoxanthin. In addition, the protein's function was further analyzed by transiently expressing the gene in Nicotiana benthamiana leaves: after 14 days the pigment composition showed an increase in trans-neoxanthin and decrease amount of violaxanthin, consistent with neoxanthin synthase activity.
   enzyme: neoxanthin synthase [Solanum tuberosum], encoded by NYS; evidence: PMID 11029576. Note: A cDNA clone was isolated from tomato tissues. The cDNA was recombinantly expressed in E.coli and recombinant protein shows close similarity with lycopene cyclase and capsanthin synthase. The enzyme catalyzes the conversion of violaxanthin to neoxanthin. in vitro experiments of transient expression in tobacco leaves showed an increase of the neoxanthin and decrease of violaxanthin. Neoxanthin synthase appears to be descedent from the lycopene synthase enzyme.
2. trans-neoxanthin => 9'-cis-neoxanthin (EC 5.2.1; RXN-8074)
   no enzyme is linked to this step in the database

Genes (3): ABA4, NSY, NYS

Identifier: PWY-6809
Pathway class: C40 Carotenoid Biosynthesis
Part of: superpathway of carotenoid biosynthesis in plants
Linked pathways: violaxanthin -> violaxanthin, antheraxanthin and zeaxanthin interconversion
References: PMID 11029576, 11094161

Summary:
Neoxanthin is an allenic xanthophyll recognized as the last product of carotenoid synthesis in green plants [PMID 11029576]. Neoxanthin is believed to play two key roles: i) it is a part of the light-harvesting complex (LHC) ii) it is a precursor to the plant growth hormone abscisic acid (ABA) [PMID 11094161]. Loss of neoxanthin in parasitic plants like Cuscuta, and its impact on LHC, is under investigations [PMID 14610095]. Neoxanthin synthase catalyzes the conversion of the di-epoxidated precursor violaxanthin into trans-neoxanthin. The enzyme has been isolated from Solanum tuberosum (potato) and Solanum lycopersicum (tomato)" [PMID 11029576].
